Organism: Homo sapiens
General function: Involved in metal ion binding
Specific function: Seems to bind zinc and copper. Could play a special role in regulating zinc metabolism during the differentiation of stratified epithelia
Domains: Metallothio (PF00131)

Associated metabolites
Copper

Gene Ontology
Function: cation binding; ion binding; metal ion binding; binding

References
PMID 15489334, PMID 15616553, PMID 8003488

Protein: Metallothionein-4 (gene MT4, UniProt P47944, HMDBP08255, locus 16q13); also called MT-4, MT-IV, Metallothionein-IV